MiRNA biomarkers for predicting response to targeted therapy in melanoma
Multiple roles of MicroRNAs in melanoma: biomarkers for diagnosis, prognosis, and treatment prediction. Zicheng Huang, et al. Front Immunol. 2026 Apr 29;17(NA). PMC13168143, F4

Overview of miRNA biomarkers for predicting response to targeted therapy in melanoma. This figure summarizes representative miRNA signatures associated with response or resistance to targeted therapy in melanoma. The major signaling modules include the MAPK/ERK pathway, a central driver of BRAF-mutant melanoma and a key determinant of sensitivity to BRAF inhibition; the PI3K/AKT/mTOR axis, which supports survival and compensatory resistance; and the AXL-high/MITF-low dedifferentiation program, which reflects phenotype switching associated with adaptive MAPK inhibitor resistance. The figure also highlights downstream phenotypes, including slow-cycling persistence, invasiveness, and cytoskeletal remodeling. Sample sources include tumor tissue, serum/plasma-derived circulating miRNAs, EV-derived miRNAs, and cell-based or in vitro resistance models. Red upward arrows and blue downward arrows indicate miRNA upregulation and downregulation, respectively, in poor responders or resistant groups relative to responders or sensitive groups. miRNA, microRNA; MAPK, mitogen-activated protein kinase; ERK, extracellular signal-regulated kinase; PI3K, phosphatidylinositol 3-kinase; AKT, protein kinase B; mTOR, mechanistic target of rapamycin; RTK, receptor tyrosine kinase; MITF, microphthalmia-associated transcription factor; AXL, AXL receptor tyrosine kinase; VEM-R, vemurafenib-resistant; DAB-R, dabrafenib-resistant; MAPKi-R, MAPK inhibitor-resistant

Possible Homo sapiens genes, matched automatically to the figure's text: PTEN, AXL, MTOR, TXNIP, ADAM9, VEGFA, MITF, FSCN1
